neocuproine
Rattus norvegicus, Comparative Toxicogenomics Database, MeSH C002701

Neocuproine results in increased activity of protein:
- Casp3 (PMID 18056745)

Interactions in context:
- bathocuproine sulfonate inhibits the reaction [[Copper binds to neocuproine] which results in increased activity of CASP3 protein] (PMID 18056745)
- [Copper binds to neocuproine] which results in increased activity of CASP3 protein (PMID 18056745)
- CAT protein results in decreased susceptibility to [Copper binds to neocuproine] (PMID 18056745)
- bathocuproine sulfonate inhibits the reaction [[Copper binds to neocuproine] which affects the localization of CYCS protein] (PMID 18056745)
- [Copper binds to neocuproine] which affects the localization of CYCS protein (PMID 18056745)
- [[Copper binds to neocuproine] which results in increased activity of MAPK8 protein] which results in increased phosphorylation of JUN protein (PMID 18056745)
- [Copper binds to neocuproine] which results in increased activity of MAPK3 protein (PMID 18056745)
- [[Copper binds to neocuproine] which results in increased activity of MAPK3 protein] which results in increased phosphorylation of MBP protein (PMID 18056745)
- bathocuproine sulfonate inhibits the reaction [[Copper binds to neocuproine] which results in increased activity of MAPK8 protein] (PMID 18056745)
- [Copper binds to neocuproine] which results in increased activity of MAPK8 protein (PMID 18056745)
